RIG-I-like receptor signaling pathway
Signed signalling graph, receptors to effectors. Organism: Homo sapiens.
Genes (47): ATG12, ATG5, AZI2, CASP10, CASP8, CHUK, CYLD, DDX3X, DHX58, FADD, IFIH1, IKBKB, IKBKE, IKBKG, IRF3, IRF7, ISG15, MAP3K1, MAP3K7, MAPK10, MAPK11, MAPK12, MAPK13, MAPK14, MAPK8, MAPK9, MAVS, NFKB1, NFKBIA, NFKBIB, NLRX1, OTUD5, PIN1, RELA, RIGI, RNF125, SIKE1, STING1, TANK, TBK1, TBKBP1, TKFC, TRADD, TRAF2, TRAF3, TRAF6, TRIM25

NLRX1 inhibits (-) MAVS TRAF6; MAVS TMEM173; MAVS TRAF2; MAVS TRAF3 TRADD
DHX58 activates (+) IFIH1
DHX58 inhibits (-) DDX58 ISG15; DDX58 ATG5 ATG12
TRIM25 activates (+) DDX58 ISG15; DDX58 ATG5 ATG12
CYLD inhibits (-) DDX58 ISG15; DDX58 ATG5 ATG12
RNF125 inhibits (-) DDX58 ISG15; DDX58 ATG5 ATG12
DDX58 ATG5 ATG12 activates (+) MAVS TRAF6; MAVS TMEM173; MAVS TRAF2; MAVS TRAF3 TRADD
DDX58 ISG15 activates (+) MAVS TRAF6; MAVS TMEM173; MAVS TRAF2; MAVS TRAF3 TRADD
OTUD5 inhibits (-) MAVS TRAF3 TRADD; TRAF3 TANK AZI2 TBKBP1
IKBKB activates (+) NFKBIA
NFKBIA (any of NFKBIA, NFKBIB) activates (+) NFKB1
RNF125 inhibits (-) IFIH1
TRADD TANK AZI2 TBKBP1 activates (+) DDX3X IKBKE TBK1 IKBKG
SIKE1 inhibits (-) DDX3X IKBKE TBK1 IKBKG
TKFC inhibits (-) IFIH1
IFIH1 activates (+) MAVS TRAF6; MAVS TMEM173; MAVS TRAF2; MAVS TRAF3 TRADD
MAVS TRAF3 TRADD activates (+) FADD; TRAF3 TANK AZI2 TBKBP1
TRAF3 TANK AZI2 TBKBP1 activates (+) DDX3X IKBKE TBK1 IKBKG
DDX3X IKBKE TBK1 IKBKG activates (+) IRF7; IRF3 PIN1
IRF3 PIN1 activates (+) Host-virus interaction / Cell cycle
IRF7 activates (+) Host-virus interaction
FADD activates (+) CASP8 CASP10
CASP8 CASP10 activates (+) CHUK IKBKB IKBKG
CHUK IKBKB IKBKG activates (+) Host-virus interaction
MAVS TRAF2 activates (+) MAP3K7
MAP3K7 activates (+) MAPK14; NFKB1
MAVS TMEM173 activates (+) Host-virus interaction / Innate immunity
MAVS TRAF6 activates (+) MAP3K1
MAP3K1 activates (+) MAPK8; MAPK14; NFKB1
NFKB1 (any of NFKB1, RELA) activates (+) Transcription regulation / Host-virus interaction
MAPK14 (any of MAPK14, MAPK11, MAPK13, MAPK12) activates (+) Stress response
MAPK8 (any of MAPK8, MAPK9, MAPK10) activates (+) Biological rhythms